ovarian cancer
Homo sapiens, PhosphoSitePlus disease-associated sites

Proteins with increased modification (22):
- TOP1 (DNA topoisomerase I): S506-p increased; PMID 26248194
- AKT2 (AKT serine/threonine kinase 2): S474-p increased; PMID 10822383
- CTNNB1 (catenin beta 1): S33-p increased; PMID 17001009
- HSF1 (heat shock transcription factor 1): S326-p increased (shorter overall survival (OS)); PMID 28415561
- RB1 (RB transcriptional corepressor 1): S807-p increased; T356-p increased; PMID 28319064
- RIPOR1 (RHO family interacting cell polarization regulator 1): S453-p increased; PMID 17001009
- TNS3 (tensin 3): S1441-p increased; PMID 17001009
- PLEKHA6 (pleckstrin homology domain containing A6): S455-p increased; PMID 17001009
- PAK2 (p21 (RAC1) activated kinase 2): S20-p increased; PMID 19876919
- JUND (JunD proto-oncogene, AP-1 transcription factor subunit): S100-p increased; PMID 17001009
- PAK1 (p21 (RAC1) activated kinase 1): T212-p increased; T423-p increased; PMID 19876919
- GSK3B (glycogen synthase kinase 3 beta): S9-p increased; PMID 15208673
- TP53 (tumor protein p53): S20-p increased (In p53-positive ovarian carinomas, S392 phosphorylation was associated with advanced tumor stage and high tumor grade. S20 phosphorylation was associated with low tumor grade in p53-positive, and high tumor grade in p53-negative, ovarian carcinomas.); S392-p increased (In p53-positive ovarian carinomas, S392 phosphorylation was associated with advanced tumor stage and high tumor grade. S20 phosphorylation was associated with low tumor grade in p53-positive, and high tumor grade in p53-negative, ovarian carcinomas.); PMID 20009884
- EZH2 (enhancer of zeste 2 polycomb repressive complex 2 subunit): T311-p increased (better survival); PMID 29351847
- IRS2 (insulin receptor substrate 2): S1100-p increased; PMID 17001009
- ERBB3 (erb-b2 receptor tyrosine kinase 3): Y1289-p increased; PMID 20227043
- MTOR (mechanistic target of rapamycin kinase): S2448-p increased; PMID 15208673
- JUN (Jun proto-oncogene, AP-1 transcription factor subunit): S73-p increased; PMID 17001009
- MYC (MYC proto-oncogene, bHLH transcription factor): Y74-p increased; PMID 23318434
- HSPA1A (heat shock protein family A (Hsp70) member 1A): K561-m2 increased; K561-m1 increased; PMID 26448330
- BAD (BCL2 associated agonist of cell death): S75-p increased (Higher BAD phosphorylation levels are seen in patients with incomplete response to platinum therapy. Lower levels of S75 phosphorylation were associated with increased overall survival.); S99-p increased (Higher BAD phosphorylation levels are seen in patients with incomplete response to platinum therapy. Lower levels of S75 phosphorylation were associated with increased overall survival.); S118-p increased (Higher BAD phosphorylation levels are seen in patients with incomplete response to platinum therapy. Lower levels of S75 phosphorylation were associated with increased overall survival.); PMID 21849418
- SYNM (synemin): S429-p increased; PMID 17001009

Proteins with changes both ways (2):
- AKT1 (AKT serine/threonine kinase 1): S473-p increased; T308-p decreased (phosphorylated in a majority of tumor specimens); PMID 15208673, 20153512
- STK4 (serine/threonine kinase 4): T120-p increased; T183-p decreased; PMID 19940129

Proteins with other changes (1):
- SH2B3 (SH2B adaptor protein 3): S150-p ; PMID 24704825
